Pathway figure: Overview of USP36-mediated signaling pathways
Paper: The Emerging Role of Ubiquitin-Specific Protease 36 (USP36) in Cancer and Beyond. Meng-Yao Niu, et al. Biomolecules. 2024 May;14(5). PMC11118191, F2
Text mining of the figure suggests these Homo sapiens genes: MST1, SOD2, MDM2, USP36, LATS2, LATS1, CEP63, FXR1, HK2, ANKRD1, PARP1

Caption: The overview of USP36-mediated signaling pathways. (A) Hippo/YAP signaling. USP36 stabilizes the YAP protein by inhibiting the polyubiquitination of the K48 chain of the YAP protein. First, USP36 binds to the YAP protein to form a stable complex. Second, USP36 prevents the degradation of YAP protein by inhibiting the polyubiquitination of the K48 chain of YAP protein. Finally, stable YAP protein can continue to participate in the regulation of Hippo/YAP signaling pathway, thereby affecting the growth and differentiation of cells. (B) PRL1/Snail2 signaling. In glioblastoma (GBM), PRL1 promotes tumor invasion and metastasis by activating USP36-mediated deubiquitination of Snail2. (C) c-Myc/SOD2 signaling. Overexpression of USP36 is accompanied by increased levels of c-Myc and SOD2 proteins, attenuating ischemia-induced ubiquitination of these two proteins. (D) CEP63/YAP1 signaling. USP36 can promote YAP1 expression by binding to CEP63 and inhibiting K63 ubiquitination degradation of FXR1, thereby enhancing cancer stem cell properties. (E) ERK/AKT signaling. USP36 regulates the stability of PM-1. Through deubiquitination, USP36 decreases the expression level of PME-1 and promotes the activation of ERK and Akt signaling pathways. (F) ALR/MDM2 signaling. MDM2 promotes the degradation of ALR proteins by ubiquitinating them, while USP36 maintains the stability of ALR proteins by removing ubiquitination modifications. (G) PARP1 signaling. Dox promotes the progression of DIC by activating USP36-mediated deubiquitination of PARP1. This figure was produced by Biorender (Agreement number: YM26R6CFJU)
